Category: Cytoskeleton
Organism: Homo sapiens
Source: Wang, location

Members (8):
- ACTG1, GAS2, KRT17, KRT18, KRT19, KRT7, KRT8, PTPN13